Ethyl acrylate
KEGG compound C19238

Properties
- Formula: C5H8O2
- Exact mass: 100.0524
- Mol weight: 100.1158

Classification
- Lipids > FA  Fatty acyls > FA07 Fatty esters > FA0710 Short fatty esters

Cross-references
- CAS: 140-88-5
- PubChem: 124489910
- ChEBI: 82327
- LIPIDMAPS: LMFA07010505
